Organism: Scheffersomyces stipitis (strain ATCC 58785 / CBS 6054 / NBRC 10063 / NRRL Y-11545) (Yeast) (Pichia stipitis)

Member: Ubiquinone biosynthesis protein COQ4, mitochondrial, gene COQ4, UniProt A3LXH5, EC 4.1.1.130
  a 4-hydroxy-3-methoxy-5-(all-trans-polyprenyl)benzoate + H(+) = a 2-methoxy-6-(all-trans-polyprenyl)phenol + CO2 [RHEA:81179]
  Cofactors: Zn(2+)
  Location: Mitochondrion inner membrane; Peripheral membrane protein; Matrix side
  Function: Lyase that catalyzes the C1-decarboxylation of 4-hydroxy-3-methoxy-5-(all-trans-polyprenyl)benzoic acid into 2-methoxy-6-(all-trans-polyprenyl)phenol during ubiquinone biosynthesis.
  Evidence for the pathway: by sequence model

Pathway: ubiquinone biosynthesis (cofactor biosynthesis) in Scheffersomyces stipitis (strain ATCC 58785 / CBS 6054 / NBRC 10063 / NRRL Y-11545) (Yeast) (Pichia stipitis).
